A compound

## Properties
Formula: C14H12Cl2
Exact mass: 250.0316
Mol weight: 251.1511

The compound described above: 1-(o-Chlorophenyl)-1-(p-chlorophenyl)ethane
KEGG compound C15410
Also called: 1-Chloro-2-[1-(4-chlorophenyl)ethyl]benzene

## Cross-references
PubChem: 17396407
ChEBI: 79911
NIKKAJI: J2.359.459E
